# [Lipoyl-carrier protein]-N6-[glycolyl-(R)-dihydrolipoyl]-L-lysine
KEGG compound C23051

Reactions
  D-Xylulose 5-phosphate + Enzyme N6-(lipoyl)lysine <=> D-Glyceraldehyde 3-phosphate + [Lipoyl-carrier protein]-N6-[glycolyl-(R)-dihydrolipoyl]-L-lysine (R13513, EC 2.3.1.330)
  [Lipoyl-carrier protein]-N6-[glycolyl-(R)-dihydrolipoyl]-L-lysine + Acyl-carrier protein <=> Glycolyl-[acp] + [Protein]-N6-[(R)-dihydrolipoyl]-L-lysine (R13514, EC 2.3.1.330)
